L-alanine degradation IV (MetaCyc pathway)

1 reaction in ModelSEED biochemistry, ordered through shared intermediates.

1. H2O + NAD + L-Alanine <=> NADH + NH3 + Pyruvate + H+
  L-Alanine:NAD+ oxidoreductase (deaminating), rxn00278; EC 1.4.1.1; dG'0 5.8 +/- 0.9 kcal/mol (openTECR)

Classes: L-alanine Degradation; Proteinogenic Amino Acid Degradation; Amino Acid Degradation; Degradation/Utilization/Assimilation